Subunit: LRRTM2
Organism: Homo sapiens

Complexes listed under this subunit:
- LRRTM2 x4 [PDB; PDB:5z8x]
- LRRTM2 x4, NRXN1 x4 [PDB; PDB:5z8y]